A mathematical model of fatigue in skeletal muscle force contraction (CellML model)

Publication: PMID 18080210

This cellML model is known to run in OpenCell, JSIM and COR to recreate the published results. The units have been checked in COR and they are consistent in as much as they are known to be equivalent. This particular version of the CellML model represents fast twitch muscle.
Abstract: The ability for muscle to repeatedly generate force is limited by fatigue. The cellular mechanisms behind muscle fatigue are complex and potentially include breakdown at many points along the excitation
The original paper reference is cited below:
A mathematical model of fatigue in skeletal muscle force contraction, Paul R. Shorten, Paul OJournal of Muscle Research and Cell Motility, 28, 293-313. PubMed ID: 18080210

Component wal_environment
  values: C_m = 1 microF per cm2, gam = 4.8, R_a = 150 ohm cm2, tsi = 1e-06 centi metre, tsi2 = 0.0025 centi metre, tsi3 = 0.0005 centi metre, FF = 96485 C per mol, tau_K = 350 millisecond, tau_Na = 350 millisecond, f_T = 0.0032, tau_K2 = 21875 millisecond, tau_K3 = 21875 millisecond, tau_Na2 = 21875 millisecond, I_K_rest = 1.02 microA per cm2, I_Na_rest = -1.29 microA per cm2, alpha_h_bar = 0.0081 per millisecond, alpha_m_bar = 0.288 per millisecond per millivolt, alpha_n_bar = 0.0131 per millisecond per millivolt, beta_h_bar = 4.38 per millisecond, beta_m_bar = 1.38 per millisecond, beta_n_bar = 0.067 per millisecond, V_m = -46 millivolt, V_n = -40 millivolt, V_h = -45 millivolt, V_a = 70 millivolt, V_S_inf = -78 millivolt, V_h_K_inf = -40 millivolt, A_a = 150 millivolt, A_S_inf = 5.8 millivolt, A_h_K_inf = 7.5 millivolt, K_alpha_h = 14.7 millivolt, K_beta_h = 9 millivolt, K_alpha_m = 10 millivolt, K_alpha_n = 7 millivolt, K_beta_m = 18 millivolt, K_beta_n = 40 millivolt, RR = 8314.41 milliJ per degreeK per mol, TT = 293 degreeK, g_Cl_bar = 19.65 milliS per cm2, g_K_bar = 64.8 milliS per cm2, g_Na_bar = 804 milliS per cm2, G_K = 11.1 milliS per cm2, del = 0.4, K_K = 950 milliM2, K_S = 1 milliM2, K_m_K = 1 milliM, K_m_Na = 13 milliM, S_i = 10 milliM, J_NaK_bar = 0.00175 micro mol per cm2 per second, V_tau = 90 millivolt, vS = -79.0006 millivolt, vT = -79.0006 millivolt, K_t = 10.5759 milliM, K_i = 150.69 milliM, K_e = 6.87573 milliM, K_b = 6.87573 milliM, Na_i = 9.75389 milliM, Na_t = 142.892 milliM, Na_e = 147.572 milliM, eta_Cl = 0.1, eta_IR = 1, eta_DR = 0.45, eta_Na = 0.1, eta_NaK = 0.1, stim_start = 0 millisecond, stim_end = 100000 millisecond, stim_period = 10 millisecond, stim_duration = 0.5 millisecond, stim_amplitude = 750 microA per cm2
  I_T = 1000 / 1 * (vS - vT) / R_a
  d(vS)/dtime = (-(I_ionic_s + I_T)) / C_m
  d(vT)/dtime = (-(I_ionic_t - I_T / gam)) / C_m
  I_ionic_s = I_Cl + I_IR + I_DR + I_Na + I_NaK + I_Ca + I_bCa + I_NaCa + I_pCa + -I_HH
  I_ionic_t = I_Cl_t + I_IR_t + I_DR_t + I_Na_t + I_NaK_t + I_Ca_t + I_bCa_t + I_NaCa_t + I_pCa_t
  d(K_i)/dtime = 1 * ((-f_T) * (I_IR_t + I_DR_t + I_K_rest + (-2) * I_NaK_t) / (1000 / 1 * FF * tsi) - (I_IR + I_DR + I_K_rest + (-2) * I_NaK) / (1000 / 1 * FF * tsi2))
  d(K_t)/dtime = 1 * ((I_IR_t + I_DR_t + I_K_rest + (-2) * I_NaK_t) / (1000 / 1 * FF * tsi) - (K_t - K_e) / tau_K)
  d(K_e)/dtime = 1 * ((I_IR + I_DR + I_K_rest + (-2) * I_NaK) / (1000 / 1 * FF * tsi3) + (K_t - K_e) / tau_K2 + (K_b - K_e) / tau_K3)
  d(Na_i)/dtime = (-f_T) * (I_Na_t + I_Na_rest + 3 * I_NaK_t) / (1000 / 1 * FF * tsi) - (I_Na + I_Na_rest + 3 * I_NaK) / (1000 / 1 * FF * tsi2)
  d(Na_t)/dtime = (I_Na_t + I_Na_rest + 3 * I_NaK_t) / (1000 / 1 * FF * tsi) - (Na_t - Na_e) / tau_Na
  d(Na_e)/dtime = (I_Na + I_Na_rest + 3 * I_NaK) / (1000 / 1 * FF * tsi3) + (Na_t - Na_e) / tau_Na2
  E_K = RR * TT / FF * ln(K_e / K_i)
  E_K_t = RR * TT / FF * ln(K_t / K_i)
  Cl_i = 156.5 / (5 + exp((-FF) * E_K / (RR * TT)))
  Cl_o = 156.5 - 5 * Cl_i
  Cl_i_t = 156.5 / (5 + exp((-FF) * E_K_t / (RR * TT)))
  Cl_o_t = 156.5 - 5 * Cl_i_t
  J_K = vS * (K_i - K_e * exp((-1) * FF * vS / (RR * TT))) / (1 - exp((-1) * FF * vS / (RR * TT)))
  J_K_t = vT * (K_i - K_t * exp((-1) * FF * vT / (RR * TT))) / (1 - exp((-1) * FF * vT / (RR * TT)))
  I_HH = {stim_amplitude if time >= stim_start and time <= stim_end and time - stim_start - floor((time - stim_start) / stim_period) * stim_period <= stim_duration; otherwise 0}
Component sarco_Cl_channel
  a = 1 / (1 + exp((vS - V_a) / A_a))
  J_Cl = vS * (Cl_i - Cl_o * exp(FF * vS / (RR * TT))) / (1 - exp(FF * vS / (RR * TT)))
  g_Cl = g_Cl_bar * a^4
  I_Cl = g_Cl * J_Cl / 45
Component sarco_IR_channel
  K_R = K_e * exp((-del) * E_K * FF / (RR * TT))
  g_IR_bar = G_K * K_R^2 / (K_K + K_R^2)
  y = 1 - (1 + K_S * (1 + K_R^2 / K_K) / (S_i^2 * exp(2 * (1 - del) * vS * FF / (RR * TT))))^(-1)
  g_IR = g_IR_bar * y
  Piecewise_Val = {1 if J_K > 0; otherwise 0}
  I_IR = g_IR * Piecewise_Val * J_K / 50
Component sarco_DR_channel
  values: n = 0.0108657, h_K = 0.993341
  alpha_n = alpha_n_bar * (vS - V_n) / (1 - exp((-(vS - V_n)) / K_alpha_n))
  beta_n = beta_n_bar * exp((-(vS - V_n)) / K_beta_n)
  h_K_inf = 1 / (1 + exp((vS - V_h_K_inf) / A_h_K_inf))
  tau_h_K = 1000 * exp((-(vS + 40)) / 25.75)
  d(n)/dtime = alpha_n * (1 - n) - beta_n * n
  d(h_K)/dtime = (h_K_inf - h_K) / tau_h_K
  g_DR = g_K_bar * n^4 * h_K
  I_DR = g_DR * J_K / 50
Component sarco_Na_channel
  values: m = 0.0404575, h = 0.455242, S = 0.540748
  alpha_h = alpha_h_bar * exp((-(vS - V_h)) / K_alpha_h)
  beta_h = beta_h_bar / (1 + exp((-(vS - V_h)) / K_beta_h))
  alpha_m = alpha_m_bar * (vS - V_m) / (1 - exp((-(vS - V_m)) / K_alpha_m))
  beta_m = beta_m_bar * exp((-(vS - V_m)) / K_beta_m)
  S_inf = 1 / (1 + exp((vS - V_S_inf) / A_S_inf))
  tau_S = 8571 / (0.2 + 5.65 * ((vS + V_tau) / 100)^2)
  J_Na = vS * (Na_i - Na_e * exp((-1) * FF * vS / (RR * TT))) / (1 - exp((-1) * FF * vS / (RR * TT)))
  d(m)/dtime = alpha_m * (1 - m) - beta_m * m
  d(h)/dtime = alpha_h * (1 - h) - beta_h * h
  d(S)/dtime = (S_inf - S) / tau_S
  g_Na = g_Na_bar * m^3 * h * S
  I_Na = g_Na * J_Na / 75
Component sarco_NaK_channel
  sig = 1 / 7 * (exp(Na_e / 67.3) - 1)
  f1 = (1 + 0.12 * exp((-0.1) * vS * FF / (RR * TT)) + 0.04 * sig * exp((-vS) * FF / (RR * TT)))^(-1)
  I_NaK_bar = FF * J_NaK_bar / ((1 + K_m_K / K_e)^2 * (1 + K_m_Na / Na_i)^3)
  I_NaK = I_NaK_bar * f1
Component sarco_Ca_channel
  values: g_Ca0 = 0 milliS per cm2, E_Ca = 50 millivolt, d = 0.00804834, S = 70 millivolt
  d_infinity = 1 / (1 + exp((-24.6 - vS) / 11.3))
  tau_d = 80 * 1 / cosh((-0.031) * (vS + 37.1))
  alpha_d = d_infinity / tau_d
  beta_d = (1 - d_infinity) / tau_d
  d(d)/dtime = alpha_d * (1 - d) - beta_d * d
  f_inf = 1 / (1 + exp((vS + S) / 7))
  g_Ca = 1.25 * g_Ca0 * vS * 1 / (exp(0.117 * vS) - 1)
  I_Ca = g_Ca * d^2 * f_inf * (vS - E_Ca)
Component sarco_Ca_background
  values: g_bca = 0 milliS per cm2
  I_bCa = g_bca * (vS - E_Ca)
Component sarco_Na_Ca_exchanger
  values: k_NaCa = 1e-05 microA per cm2, n_NaCa = 3, d_NaCa = 0, gamma = 0.2, Ca_o = 2 milliM
  I_NaCa = k_NaCa * (exp(gamma * (n_NaCa - 2) * vS * FF / (RR * TT)) * Na_i^n_NaCa * Ca_o - exp((gamma - 1) * (n_NaCa - 2) * vS * FF / (RR * TT)) * Na_e^n_NaCa * Ca_2 / 1000) / ((1 + d_NaCa * (Ca_2 / 1000 * Na_e^n_NaCa + Ca_o * Na_i^n_NaCa)) * (1 + Ca_2 / (1000 * 0.0069)))
Component sarco_Ca_pump
  values: i_CaP_max = 0.009509 microA per cm2, k_CaP = 0.0002 milliM
  I_pCa = i_CaP_max * Ca_2 / 1000 / (Ca_2 / 1000 + k_CaP)
Component t_Cl_channel
  a_t = 1 / (1 + exp((vT - V_a) / A_a))
  J_Cl_t = vT * (Cl_i_t - Cl_o_t * exp(FF * vT / (RR * TT))) / (1 - exp(FF * vT / (RR * TT)))
  g_Cl_t = g_Cl_bar * a_t^4
  I_Cl_t = 0 * eta_Cl * g_Cl_t * J_Cl_t / 45
Component t_IR_channel
  K_R_t = K_t * exp((-del) * E_K_t * FF / (RR * TT))
  g_IR_bar_t = G_K * K_R_t^2 / (K_K + K_R_t^2)
  y_t = 1 - (1 + K_S * (1 + K_R_t^2 / K_K) / (S_i^2 * exp(2 * (1 - del) * vT * FF / (RR * TT))))^(-1)
  g_IR_t = g_IR_bar_t * y_t
  I_IR_t = 0 * eta_IR * g_IR_t * J_K_t / 50
Component t_DR_channel
  values: n_t = 0.0108657, h_K_t = 0.994514
  alpha_n_t = alpha_n_bar * (vT - V_n) / (1 - exp((-(vT - V_n)) / K_alpha_n))
  beta_n_t = beta_n_bar * exp((-(vT - V_n)) / K_beta_n)
  h_K_inf_t = 1 / (1 + exp((vT - V_h_K_inf) / A_h_K_inf))
  tau_h_K_t = 1 * exp((-(vT + 40)) / 25.75)
  d(n_t)/dtime = alpha_n_t * (1 - n_t) - beta_n_t * n_t
  d(h_K_t)/dtime = (h_K_inf_t - h_K_t) / tau_h_K_t
  g_DR_t = g_K_bar * n_t^4 * h_K_t
  I_DR_t = 0 * eta_DR * g_DR_t * J_K_t / 50
Component t_Na_channel
  values: m_t = 0.0404575, h_t = 0.455242, S_t = 0.541026
  alpha_h_t = alpha_h_bar * exp((-(vT - V_h)) / K_alpha_h)
  beta_h_t = beta_h_bar / (1 + exp((-(vT - V_h)) / K_beta_h))
  alpha_m_t = alpha_m_bar * (vT - V_m) / (1 - exp((-(vT - V_m)) / K_alpha_m))
  beta_m_t = beta_m_bar * exp((-(vT - V_m)) / K_beta_m)
  S_inf_t = 1 / (1 + exp((vT - V_S_inf) / A_S_inf))
  tau_S_t = 8571 / (0.2 + 5.65 * ((vT + V_tau) / 100)^2)
  J_Na_t = vT * (Na_i - Na_t * exp((-1) * FF * vT / (RR * TT))) / (1 - exp((-1) * FF * vT / (RR * TT)))
  d(m_t)/dtime = alpha_m_t * (1 - m_t) - beta_m_t * m_t
  d(h_t)/dtime = alpha_h_t * (1 - h_t) - beta_h_t * h_t
  d(S_t)/dtime = (S_inf_t - S_t) / tau_S_t
  g_Na_t = g_Na_bar * m_t^3 * h_t * S_t
  I_Na_t = 0 * eta_Na * g_Na_t * J_Na_t / 75
Component t_NaK_channel
  sig_t = 1 / 7 * (exp(Na_t / 67.3) - 1)
  f1_t = (1 + 0.12 * exp((-0.1) * vT * FF / (RR * TT)) + 0.04 * sig_t * exp((-vT) * FF / (RR * TT)))^(-1)
  I_NaK_bar_t = FF * J_NaK_bar / ((1 + K_m_K / K_t)^2 * (1 + K_m_Na / Na_i)^3)
  I_NaK_t = 0 * eta_NaK * I_NaK_bar_t * f1_t
Component t_Ca_channel
  values: g_Ca0_t = 0.05 milliS per cm2, E_Ca = 50 millivolt, d_t = 0.00804834
  d_t_infinity = 1 / (1 + exp((-24.6 - vT) / 11.3))
  tau_d_t = 80 * 1 / cosh((-0.031) * (vT + 37.1))
  alpha_d_t = d_t_infinity / tau_d_t
  beta_d_t = (1 - d_t_infinity) / tau_d_t
  d(d_t)/dtime = alpha_d_t * (1 - d_t) - beta_d_t * d_t
  g_Ca_t = g_Ca0_t * vT * 1 / (exp(0.117 * vT) - 1)
  I_Ca_t = 0 * g_Ca_t * d_t^2 * (vT - E_Ca)
Component t_Ca_background
  values: g_bca_t = 0.00025 milliS per cm2
  I_bCa_t = 0 * g_bca_t * (vT - E_Ca)
Component t_Na_Ca_exchanger
  values: k_NaCa = 1e-05 microA per cm2, n_NaCa = 3, d_NaCa = 0, gamma = 0.2, Ca_o = 2 milliM
  I_NaCa_t = 0 * k_NaCa * (exp(gamma * (n_NaCa - 2) * vT * FF / (RR * TT)) * Na_i^n_NaCa * Ca_o - exp((gamma - 1) * (n_NaCa - 2) * vT * FF / (RR * TT)) * Na_e^n_NaCa * Ca_1 / 1000) / ((1 + d_NaCa * (Ca_1 / 1000 * Na_e^n_NaCa + Ca_o * Na_i^n_NaCa)) * (1 + Ca_1 / (1000 * 0.0069)))
Component t_Ca_pump
  values: i_CaP_max = 0.009509 microA per cm2, k_CaP = 0.0002 milliM
  I_pCa_t = 0 * i_CaP_max * Ca_1 / 1000 / (Ca_1 / 1000 + k_CaP)
Component sternrios
  values: O_0 = 1.7247e-06, O_1 = 6.50397e-06, O_2 = 9.19759e-06, O_3 = 5.78079e-06, O_4 = 1.36248e-06, k_L = 0.002 per millisecond, k_Lm = 1000 per millisecond, f = 0.2, alpha1 = 0.2 per millisecond, K = 4.5 millivolt, Vbar = -20 millivolt, C_0 = 0.862351, C_1 = 0.130079, C_2 = 0.00735807, C_3 = 0.000184985, C_4 = 1.74398e-06
  k_C = 0.5 * alpha1 * exp((vT - Vbar) / (8 * K))
  k_Cm = 0.5 * alpha1 * exp((Vbar - vT) / (8 * K))
  d(C_0)/dtime = (-k_L) * C_0 + k_Lm * O_0 + (-4) * k_C * C_0 + k_Cm * C_1
  d(O_0)/dtime = k_L * C_0 + (-k_Lm) * O_0 + (-4) * k_C * O_0 / f + f * k_Cm * O_1
  d(C_1)/dtime = 4 * k_C * C_0 + (-k_Cm) * C_1 + (-k_L) * C_1 / f + f * k_Lm * O_1 + (-3) * k_C * C_1 + 2 * k_Cm * C_2
  d(O_1)/dtime = k_L * C_1 / f + (-k_Lm) * f * O_1 + 4 * k_C * O_0 / f + (-f) * k_Cm * O_1 + (-3) * k_C * O_1 / f + 2 * f * k_Cm * O_2
  d(C_2)/dtime = 3 * k_C * C_1 + (-2) * k_Cm * C_2 + (-k_L) * C_2 / f^2 + f^2 * k_Lm * O_2 + (-2) * k_C * C_2 + 3 * k_Cm * C_3
  d(O_2)/dtime = 3 * k_C * O_1 / f + (-2) * f * k_Cm * O_2 + k_L * C_2 / f^2 + (-k_Lm) * f^2 * O_2 + (-2) * k_C * O_2 / f + 3 * f * k_Cm * O_3
  d(C_3)/dtime = 2 * k_C * C_2 + (-3) * k_Cm * C_3 + (-k_L) * C_3 / f^3 + k_Lm * f^3 * O_3 + (-k_C) * C_3 + 4 * k_Cm * C_4
  d(O_3)/dtime = k_L * C_3 / f^3 + (-k_Lm) * f^3 * O_3 + 2 * k_C * O_2 / f + (-3) * k_Cm * f * O_3 + (-k_C) * O_3 / f + 4 * f * k_Cm * O_4
  d(C_4)/dtime = k_C * C_3 + (-4) * k_Cm * C_4 + (-k_L) * C_4 / f^4 + k_Lm * f^4 * O_4
  d(O_4)/dtime = k_C * O_3 / f + (-4) * f * k_Cm * O_4 + k_L * C_4 / f^4 + (-k_Lm) * f^4 * O_4
Component razumova
  values: nu_SR = 4.875 micromolar per millisecond micrometre3, K_SR = 1 micromolar, L_e = 2e-05 micrometre3 per millisecond, tau_R = 0.75 micrometre3 per millisecond, tau_SR_R = 0.75 micrometre3 per millisecond, L_x = 1.1 micrometre, R_R = 0.5 micrometre, SR_fract = 0.05, k_T_on = 0.04425 per micromolar per millisecond, k_T_off = 0.115 per millisecond, T_tot = 140 micromolar, k_P_on = 0.0417 per micromolar per millisecond, k_P_off = 0.0005 per millisecond, P_tot = 1500 micromolar, k_Mg_on = 3.3e-05 per micromolar per millisecond, k_Mg_off = 0.003 per millisecond, k_Cs_on = 4e-06 per micromolar per millisecond, k_Cs_off = 0.005 per millisecond, Cs_tot = 31000 micromolar, k_CATP_on = 0.15 per micromolar per millisecond, k_CATP_off = 30 per millisecond, k_MATP_on = 0.0015 per micromolar per millisecond, k_MATP_off = 0.15 per millisecond, tau_ATP = 0.375 micrometre3 per millisecond, tau_Mg = 1.5 micrometre3 per millisecond, k_0_on = 0 per millisecond, k_0_off = 0.15 per millisecond, k_Ca_on = 0.15 per millisecond, k_Ca_off = 0.05 per millisecond, f_o = 1.5 per millisecond, f_p = 15 per millisecond, h_o = 0.24 per millisecond, h_p = 0.18 per millisecond, g_o = 0.12 per millisecond, b_p = 2.867e-05 per millisecond, k_p = 3.62e-06 micrometre3 per millisecond, A_p = 1 per milliM3 per millisecond, B_p = 0.0001 per milliM2 per millisecond, PP = 6 milliM2, Ca_1 = 0.313818 micromolar, Ca_SR1 = 201.459 micromolar, Ca_2 = 0.0717221 micromolar, Ca_SR2 = 201.889 micromolar, Ca_T_2 = 3.7354 micromolar, Ca_P1 = 1053.78 micromolar, Ca_P2 = 525.832 micromolar, Mg_P1 = 405.955 micromolar, Mg_P2 = 886.273 micromolar, Ca_Cs1 = 4302.68 micromolar, Ca_Cs2 = 4310.58 micromolar, Ca_ATP1 = 0.662944 micromolar, Ca_ATP2 = 0.287943 micromolar, Mg_ATP1 = 7212.85 micromolar, Mg_ATP2 = 7212.86 micromolar, ATP1 = 786.491 micromolar, ATP2 = 786.855 micromolar, Mg1 = 916.676 micromolar, Mg2 = 916.673 micromolar, Ca_CaT2 = 0.0540922 micromolar, D_0 = 0.0161081 micromolar, D_1 = 0.0214551 micromolar, D_2 = 0.0495875 micromolar, A_1 = 0.00492722 micromolar, A_2 = 0.00394178 micromolar, P = 0.0166815 milliM, P_SR = 0.0167117 milliM, P_C_SR = 4.74748e-320 milliM, i2 = 300 micrometre3 per millisecond
  V_o = 0.95 * L_x * pi * R_R^2
  V_1 = 0.01 * V_o
  V_2 = 0.99 * V_o
  V_SR = SR_fract * L_x * pi * R_R^2
  V_SR1 = 0.01 * V_SR
  V_SR2 = 0.99 * V_SR
  T_0 = T_tot + -Ca_T_2 + -Ca_CaT2 + -D_0 + -D_1 + -D_2 + -A_1 + -A_2
  d(Ca_1)/dtime = i2 * (O_0 + O_1 + O_2 + O_3 + O_4) * (Ca_SR1 - Ca_1) / V_1 - nu_SR * Ca_1 / (Ca_1 + K_SR) / V_1 + L_e * (Ca_SR1 - Ca_1) / V_1 + (-tau_R) * (Ca_1 - Ca_2) / V_1 + -(k_P_on * Ca_1 * (P_tot + -Ca_P1 + -Mg_P1) + (-k_P_off) * Ca_P1) + -(k_CATP_on * Ca_1 * ATP1 + (-k_CATP_off) * Ca_ATP1) + (I_Ca_t + I_bCa_t + I_pCa_t + (-2) * I_NaCa_t) / (FF * tsi)
  d(Ca_SR1)/dtime = (-i2) * (O_0 + O_1 + O_2 + O_3 + O_4) * (Ca_SR1 - Ca_1) / V_SR1 + nu_SR * Ca_1 / (Ca_1 + K_SR) / V_SR1 + (-L_e) * (Ca_SR1 - Ca_1) / V_SR1 + (-tau_SR_R) * (Ca_SR1 - Ca_SR2) / V_SR1 + -(k_Cs_on * Ca_SR1 * (Cs_tot - Ca_Cs1) + (-k_Cs_off) * Ca_Cs1)
  d(Ca_2)/dtime = (-nu_SR) * Ca_2 / (Ca_2 + K_SR) / V_2 + L_e * (Ca_SR2 + -Ca_2) / V_2 + tau_R * (Ca_1 - Ca_2) / V_2 + -(k_T_on * Ca_2 * T_0 + (-k_T_off) * Ca_T_2 + k_T_on * Ca_2 * Ca_T_2 + (-k_T_off) * Ca_CaT2 + k_T_on * Ca_2 * D_0 + (-k_T_off) * D_1 + k_T_on * Ca_2 * D_1 + (-k_T_off) * D_2) + -(k_P_on * Ca_2 * (P_tot + -Ca_P2 + -Mg_P2) + (-k_P_off) * Ca_P2) + -(k_CATP_on * Ca_2 * ATP2 + (-k_CATP_off) * Ca_ATP2) + (-f_T) * (I_Ca_t + I_bCa_t + I_pCa_t + (-2) * I_NaCa_t) / (FF * tsi) - (I_Ca + I_bCa + I_pCa + (-2) * I_NaCa) / (FF * tsi2)
  Piecewise_Val_1 = {1 if P_SR * 0.001 / 1 * Ca_SR2 - PP > 0; otherwise 0}
  Piecewise_Val_2 = {1 if PP - P_SR * 0.001 / 1 * Ca_SR2 > 0; otherwise 0}
  d(Ca_SR2)/dtime = nu_SR * Ca_2 / (Ca_2 + K_SR) / V_SR2 + (-L_e) * (Ca_SR2 + -Ca_2) / V_SR2 + tau_SR_R * (Ca_SR1 + -Ca_SR2) / V_SR2 + -(k_Cs_on * Ca_SR2 * (Cs_tot + -Ca_Cs2) + (-k_Cs_off) * Ca_Cs2) - 1000 / 1 * (A_p * (P_SR * 0.001 / 1 * Ca_SR2 - PP) * Piecewise_Val_1 * 0.001 / 1 * P_SR * Ca_SR2 - B_p * P_C_SR * (PP - P_SR * 0.001 / 1 * Ca_SR2) * Piecewise_Val_2)
  d(Ca_T_2)/dtime = k_T_on * Ca_2 * T_0 + (-k_T_off) * Ca_T_2 + (-k_T_on) * Ca_2 * Ca_T_2 + k_T_off * Ca_CaT2 + (-k_0_on) * Ca_T_2 + k_0_off * D_1
  d(Ca_P1)/dtime = k_P_on * Ca_1 * (P_tot + -Ca_P1 + -Mg_P1) + (-k_P_off) * Ca_P1
  d(Ca_P2)/dtime = k_P_on * Ca_2 * (P_tot + -Ca_P2 + -Mg_P2) + (-k_P_off) * Ca_P2
  d(Mg_P1)/dtime = k_Mg_on * (P_tot + -Ca_P1 + -Mg_P1) * Mg1 + (-k_Mg_off) * Mg_P1
  d(Mg_P2)/dtime = k_Mg_on * (P_tot + -Ca_P2 + -Mg_P2) * Mg2 + (-k_Mg_off) * Mg_P2
  d(Ca_Cs1)/dtime = k_Cs_on * Ca_SR1 * (Cs_tot + -Ca_Cs1) + (-k_Cs_off) * Ca_Cs1
  d(Ca_Cs2)/dtime = k_Cs_on * Ca_SR2 * (Cs_tot + -Ca_Cs2) + (-k_Cs_off) * Ca_Cs2
  d(Ca_ATP1)/dtime = k_CATP_on * Ca_1 * ATP1 + (-k_CATP_off) * Ca_ATP1 + (-tau_ATP) * (Ca_ATP1 + -Ca_ATP2) / V_1
  d(Ca_ATP2)/dtime = k_CATP_on * Ca_2 * ATP2 + (-k_CATP_off) * Ca_ATP2 + tau_ATP * (Ca_ATP1 + -Ca_ATP2) / V_2
  d(Mg_ATP1)/dtime = k_MATP_on * Mg1 * ATP1 + (-k_MATP_off) * Mg_ATP1 + (-tau_ATP) * (Mg_ATP1 + -Mg_ATP2) / V_1
  d(Mg_ATP2)/dtime = k_MATP_on * Mg2 * ATP2 + (-k_MATP_off) * Mg_ATP2 + tau_ATP * (Mg_ATP1 + -Mg_ATP2) / V_2
  d(ATP1)/dtime = -(k_CATP_on * Ca_1 * ATP1 + (-k_CATP_off) * Ca_ATP1) + -(k_MATP_on * Mg1 * ATP1 + (-k_MATP_off) * Mg_ATP1) + (-tau_ATP) * (ATP1 + -ATP2) / V_1
  d(ATP2)/dtime = -(k_CATP_on * Ca_2 * ATP2 + (-k_CATP_off) * Ca_ATP2) + -(k_MATP_on * Mg2 * ATP2 + (-k_MATP_off) * Mg_ATP2) + tau_ATP * (ATP1 + -ATP2) / V_2
  d(Mg1)/dtime = -(k_Mg_on * (P_tot + -Ca_P1 + -Mg_P1) * Mg1 + (-k_Mg_off) * Mg_P1) + -(k_MATP_on * Mg1 * ATP1 + (-k_MATP_off) * Mg_ATP1) + (-tau_Mg) * (Mg1 + -Mg2) / V_1
  d(Mg2)/dtime = -(k_Mg_on * (P_tot + -Ca_P2 + -Mg_P2) * Mg2 + (-k_Mg_off) * Mg_P2) + -(k_MATP_on * Mg2 * ATP2 + (-k_MATP_off) * Mg_ATP2) + tau_Mg * (Mg1 + -Mg2) / V_2
  d(Ca_CaT2)/dtime = k_T_on * Ca_2 * Ca_T_2 + (-k_T_off) * Ca_CaT2 + (-k_Ca_on) * Ca_CaT2 + k_Ca_off * D_2
  d(D_0)/dtime = (-k_T_on) * Ca_2 * D_0 + k_T_off * D_1 + k_0_on * T_0 + (-k_0_off) * D_0
  d(D_1)/dtime = k_T_on * Ca_2 * D_0 + (-k_T_off) * D_1 + k_0_on * Ca_T_2 + (-k_0_off) * D_1 + (-k_T_on) * Ca_2 * D_1 + k_T_off * D_2
  d(D_2)/dtime = k_T_on * Ca_2 * D_1 + (-k_T_off) * D_2 + k_Ca_on * Ca_CaT2 + (-k_Ca_off) * D_2 + (-f_o) * D_2 + f_p * A_1 + g_o * A_2
  d(A_1)/dtime = f_o * D_2 + (-f_p) * A_1 + h_p * A_2 + (-h_o) * A_1
  d(A_2)/dtime = (-h_p) * A_2 + h_o * A_1 + (-g_o) * A_2
  d(P)/dtime = 0.001 / 1 * (h_o * A_1 - h_p * A_2) + (-1) * b_p * P + (-1) * k_p * (P - P_SR) / V_2
  d(P_SR)/dtime = k_p * (P - P_SR) / V_SR2 - 1 * (A_p * (P_SR * 0.001 / 1 * Ca_SR2 - PP) * Piecewise_Val_1 * 0.001 / 1 * P_SR * Ca_SR2 - B_p * P_C_SR * (PP - P_SR * 0.001 / 1 * Ca_SR2) * Piecewise_Val_2)
  d(P_C_SR)/dtime = 1 * (A_p * (P_SR * 0.001 / 1 * Ca_SR2 - PP) * Piecewise_Val_1 * 0.001 / 1 * P_SR * Ca_SR2 - B_p * P_C_SR * (PP - P_SR * 0.001 / 1 * Ca_SR2) * Piecewise_Val_2)